# Irr regulon

Organism: Brucella melitensis 16M
Source: RegPrecise 3
Regulator type: Transcription factor
Regulation mode: repressor
Size: 12 genes in 4 operons
Method: comparative genomics reconstruction; positions are relative to the first gene's start codon

Regulated operons:
- tpd-BMEII0884-ftr1-COG0348. Site: TGTTTAGAATTGATCTAAACT at -137 (score 6). Genes: tpd (BMEII0885): Periplasmic protein p19 involved in high-affinity Fe2+ transport; BMEII0884: putative exported protein; ftr1 (BMEII0883): High-affinity Fe2+/Pb2+ permease; COG0348 (BMEII0882): Polyferredoxin.
- sufS2-sufB-sufC-sufD-sufS1-PF01883. Site: AGTTTAGAGAGGTTTTAAAGA at -119 (score 4.8). Genes: sufS2 (BMEI1043): Cysteine desulfurase (EC 2.8.1.7); sufB (BMEI1042): ABC transporter involved in Fe-S cluster assembly, permease protein; sufC (BMEI1041): ABC transporter involved in Fe-S cluster assembly, ATP-binding protein; sufD (BMEI1040): ABC transporter involved in Fe-S cluster assembly, permease protein; sufS1 (BMEI1039): Cysteine desulfurase (EC 2.8.1.7), SufS subfamily; PF01883 (BMEI1038): PaaD-like protein (DUF59) involved in Fe-S cluster assembly.
- mbfA. Site: ATTTTAGAATTATTCTAAATT at -203 (score 6.6). Genes: mbfA (BMEI0354): membrane-bound ferritin.
- rirA. Site: TTTTAAGAATGATTCTAAAGT at -162 (score 5.6). Genes: rirA (BMEII0707): Iron-responsive transcriptional regulator RirA, Rrf2 family.

Biological process: Iron homeostasis
Effector: Heme
Regulator family: FUR
Regulator locus tag: BMEI1563, BMEI1955
Regulog: Irr - Rhizobiales
